Cell-cell junction organization

Organism: Homo sapiens
Source: Reactome R-HSA-421270; GO: cell-cell junction organization (GO:0045216)

Epithelial cell-cell contacts consist of three major adhesion systems: adherens junctions (AJs), tight junctions (TJs), and desmosomes. These adhesion systems differ in their function and composition. AJs play a critical role in initiating cell-cell contacts and promoting the maturation and maintenance of the contacts (reviewed in Ebnet, 2008; Hartsock and Nelson, 2008). TJs form physical barriers in various tissues and regulate paracellular transport of water, ions, and small water soluble molecules (reviewed in Rudini and Dejana, 2008; Ebnet, 2008; Aijaz et al., 2006; Furuse and Tsukit, 2006). Desmosomes mediate strong cell adhesion linking the intermediate filament cytoskeletons between cells and playing roles in wound repair, tissue morphogenesis, and cell signaling (reviewed in Holthofer et al., 2007).
References, PMID: 16487793, 18365233, 17854762, 17964922, 16537104, 19081036, 1616050

Part of: Cell junction organization
Contains the pathways:
- SDK interactions
- Adherens junctions interactions
- Tight junction interactions

Genes (sub-pathways included) (268): 6881, 7999, 9093, ADAM19, ADAM33, ADRM1, AFDN, AGO1, AGO2, AGO3, AGO4, AMOT, ANG, ANGPTL4, ANK3, ARHGAP32, ARHGEF4, ARID1A, BANP, BHLHE22, BIRC2, CADM1, CADM2, CADM3, CANX, CBLL1, CDC42, CDH1, CDH10, CDH11, CDH12, CDH13, CDH15, CDH17, CDH18, CDH19, CDH2, CDH24, CDH3, CDH4, CDH5, CDH6, CDH7, CDH8, CDH9, CLDN1, CLDN10, CLDN11, CLDN12, CLDN14, CLDN15, CLDN16, CLDN17, CLDN18, CLDN19, CLDN2, CLDN20, CLDN22, CLDN23, CLDN3, CLDN4, CLDN5, CLDN6, CLDN7, CLDN8, CLDN9, CRB3, CSNK2A1, CSNK2A2, CSNK2A3, CSNK2B, CTBP1, CTBP2, CTNNA1, CTNNB1, CTNND1, CTSB, CTSL, CTSS, DAD1, DDOST, DNM2, DNTTIP1, DOCK1, EED, ELMO1, EPS15, EZH2, F11R, FARP2, FOXA2, FOXF1, FOXJ2, FOXP2, FOXQ1, FURIN, FYN, GANAB, H2AB1, H2AC14, H2AC18, H2AC20, H2AC4, H2AC6, H2AC7, H2AJ, H2AX, H2AZ2, H2BC1, H2BC11, H2BC12, H2BC12L, H2BC13, H2BC14, H2BC15, H2BC17, H2BC21, H2BC26, H2BC3, H2BC4, H2BC5, H2BC9, H3-3A, H3C1, H3C15, H4C1, HACE1, HDAC1, HDAC2, HEYL, HOXC8, IL6, IL6R, IL6ST, ILF3, JAK1, JAK2, JUP, KDM1A, KLF4, KLF9, KMT5A, MAPK1, MAPK3, MCRIP1, MDM2, MIR10B, MIR200C, MIR451A, MIR9-1, MIR9-2, MIR9-3, MOGS, MOV10, MPHOSPH8, MTBP, MYC, MYCN, NECTIN1, NECTIN2, NECTIN3, NECTIN4, NFKB1, OST4, OSTC, PALS1, PARD3, PARD6A, PARD6B, PARD6G, PATJ, PCSK6, PCSK7, PIP5K1C, PKM, POMT1, POMT2, PRDM8, PRKCI, PRKCSH, PSMA1, PSMA2, PSMA3, PSMA4, PSMA5, PSMA6, PSMA7, PSMB1, PSMB2, PSMB3, PSMB4, PSMB5, PSMB6, PSMB7, PSMC1, PSMC2, PSMC3, PSMC4, PSMC5, PSMC6, PSMD1, PSMD11, PSMD12, PSMD13, PSMD14, PSMD2, PSMD3, PSMD6, PSMD7, PSMD8, PVR, RAC1, RACK1, RB1, RBBP4, RBBP7, RELA, RNF19B, RPN1, RPN2, RPS27A, SDK1, SDK2, SEC11A, SEC11C, SEM1, SIRT1, SMARCA4, SNAI1, SNAI2, SOX10, SP1, SPCS1, SPCS2, SPCS3, SRC, STAT3, STRAP, STT3A, SUZ12, TCF12, TCF3, TFAP2A, TGIF2, TIAM1, TLE1, TMEM258, TNRC6A, TNRC6B, TNRC6C, TRAF7, TWIST1, TWIST2, TYK2, UBA52, UBB, UBC, UCA1, VAV2, VCL, WT1, XIAP, ZBTB33, ZC3H12A, ZEB1, ZEB2, ZMYM2, ZNF217
Severe acute respiratory syndrome coronavirus 2 genes: E